MNXR166401: reaction in the MetaNetX namespace

Reaction: urea (MNXM117) + H2O (WATER) = NH4(+) (MNXM729302) + carbamate (MNXM742)
Mass and charge balanced.

The same reaction in each source database:
- Rhea 25342: urea + H2O = carbamate + NH4(+)
